2,4,6-Trihydroxytoluene <=> 4-Cresol
KEGG reaction R08041

Equation:
2,4,6-Trihydroxytoluene <=> 4-Cresol

Compounds:
  4-Cresol (C01468, C7H8O)
  2,4,6-Trihydroxytoluene (C16401, C7H8O3)

Substrate-product pairs:
  4-Cresol / 2,4,6-Trihydroxytoluene (RC00716)

Pathways:
  Nitrotoluene degradation (map00633)
  Microbial metabolism in diverse environments (map01120)

Comment:
  unclear reaction
